A compound

Properties
Formula: Cu(OH)2
Exact mass: 96.9351
Mol weight: 97.56

Classification
Pesticides > Pesticides > Fungicides > Copper fungicides

Name of this compound: Copper hydroxide
KEGG compound C18712

Cross-references
CAS: 20427-59-2
PubChem: 124489386
ChEBI: 81907
